Organism: Mus musculus
Assembly: Homotrimer

Components:
Col5a1 (Collagen alpha-1(V) chain, UniProt O88207), 3 copies

Evidence: biological system reconstruction evidence based on orthology evidence used in manual assertion (ECO:0005544)
References: PMID 1916105, PMID 17876790, PMID 29853175

Complex: Collagen type V trimer variant 3
Complex Portal accession: CPX-2964
Also called: Type V collagen variant 3

Form the fibrils of tendon, ligaments and bones, also present in skin. In bones the fibrils are mineralized with calcium hydroxyapatite.

Properties: Triple-helices consisting of about 1000 amino acids per chain forming a coiled coil structure. Each polypeptide forms a left-handed helix in which every third residue, glycine, comes into the centre of the superhelix. Propeptides (telopeptides) at both ends of the molecular precursor undergo highly complex fibrillogenesis but a significant globular region remains uncleaved. Type V collagens are located within heterotypic fibrils and might actually constitute the core of fibrils.

Gene Ontology: collagen type V trimer (GO:0005588); collagen fibril organization (GO:0030199); extracellular matrix structural constituent (GO:0005201)